Organism: Arabidopsis thaliana
Source: PlantGSEA

Genes (24):
AT1G29450 SAUR19 SAUR26 SAUR15 AT2G33830 AT5G01990 PIN7 SAUR68 SAUR23 AT1G29500 AT3G53250 AT1G29460 SAUR63 DYL1 SAUR22 AT5G18030 IAA7 AILP1 SAUR20 WES1 IAA29 SAUR24 AT5G03310 AT1G75590

Down-regulated and auxin-related genes in tengu-transgenic plants as identified by microarray analysis (Table 1 PubmedID:19329488)

Set: HOSHI_AUXIN_TENGU-TRANSGENIC_DN
One of the most important themes in agricultural science is the identification of virulence factors involved in plant disease. Here, we show that a single virulence factor, tengu-su inducer (TENGU), induces witches' broom and dwarfism and is a small secreted protein of the plant-pathogenic bacterium, phytoplasma. When tengu was expressed in Nicotiana benthamiana plants, these plants showed symptoms of witches' broom and dwarfism, which are typical of phytoplasma infection. Transgenic Arabidopsis thaliana lines expressing tengu exhibited similar symptoms, confirming the effects of tengu expression on plants. Although the localization of phytoplasma was restricted to the phloem, TENGU protein was detected in apical buds by immunohistochemical analysis, suggesting that TENGU was transported from the phloem to other cells. Microarray analyses showed that auxin-responsive genes were significantly down-regulated in the tengu-transgenic plants compared with GUS-transgenic control plants. These results suggest that TENGU inhibits auxin-related pathways, thereby affecting plant development.
Authors: Liming Lai and Xijin Ge
Collection: Literature
